MNXR95102: 6 Phospho D gluconate transport inout via proton symport

Reaction: PMF (MNXM01) [side 1] + 6-phospho-D-gluconate (MNXM734080) [side 1] = PMF (MNXM01) [side 2] + 6-phospho-D-gluconate (MNXM734080) [side 2]
Mass and charge balanced. Transport between compartments.

The same reaction in each source database:
- BiGG 6PGCt6 (6 Phospho D gluconate transport inout via proton symport): 6-Phospho-D-gluconate [cytosol] + H+ [cytosol] = H+ [extracellular] + 6-Phospho-D-gluconate [extracellular]
- ModelSEED rxn05482 (6-Phospho-D-gluconate transport in/out via proton symport; 6PGCt6): H+ [outside] + 6-Phospho-D-gluconate [outside] = H+ [inside] + 6-Phospho-D-gluconate [inside]
- ModelSEED rxn30235 (6-Phospho-D-gluconate transport in/out via proton symport (extracellular to periplasm); 6-Phospho-D-gluconate transport in/out via proton symport; 6PGCt6ex): H+ [inside] + 6-Phospho-D-gluconate [inside] = H+ [outside] + 6-Phospho-D-gluconate [outside]
- ModelSEED rxn30236 (6-Phospho-D-gluconate transport in/out via proton symport (periplasm); 6-Phospho-D-gluconate transport in/out via proton symport; 6PGCt6pp): H+ [outside] + 6-Phospho-D-gluconate [outside] = H+ [inside] + 6-Phospho-D-gluconate [inside]
